Relations of Homo sapiens MAG in Comparative Toxicogenomics Database, through Pathway Commons
Pathway Commons computed the links between genes from records about chemicals. Many just mean that two genes share a chemical or a treatment in the cited papers.

MAG has its expression controlled by ESR2 [PMID 20404318].
MAG is affected by 17beta-estradiol [PMID 20404318, 31614463]; 4,4'-sulfonyldiphenol [PMID 30616060]; all-trans-retinoic acid [PMID 23830798]; aristolochic acid A [PMID 33212167]; atrazine [PMID 22378314]; benzo[a]pyrene [PMID 27901495]; bisphenol A [PMID 31601247]; cadmium atom [PMID 35301059]; leflunomide [PMID 28988120]; testosterone [PMID 33359661]; urethane [PMID 28818685]; valproic acid [PMID 29154799].